RHEA:15149: pyridoxal 5'-phosphate synthase (part 1 of 2)

Enzyme classification: EC 1.4.3.5, pyridoxal 5'-phosphate synthase
Equation: pyridoxine 5'-phosphate + O2 = pyridoxal 5'-phosphate + H2O2
Left side:
- pyridoxine 5'-phosphate [pyridoxine 5'-phosphate(2−)]: CHEBI:58589; formula C8H10NO6P, charge -2; SMILES Cc1ncc(COP(=O)([O-])[O-])c(CO)c1O
- O2 [dioxygen]: CHEBI:15379; formula O2, charge 0; SMILES O=O
Right side:
- pyridoxal 5'-phosphate [pyridoxal 5'-phosphate(2−)]: CHEBI:597326; formula C8H8NO6P, charge -2; SMILES Cc1ncc(COP(=O)([O-])[O-])c(C=O)c1O
- H2O2 [hydrogen peroxide]: CHEBI:16240; formula H2O2, charge 0; SMILES OO
Reaction SMILES (left to right): CC1=C(O)C(CO)=C(COP(=O)([O-])[O-])C=N1.O=O>>[H]C(=O)C1=C(COP(=O)([O-])[O-])C=NC(C)=C1O.[H]OO[H]
Status: approved, chemically balanced.
Gene Ontology function: GO:0004733 pyridoxamine phosphate oxidase activity
Cross-references: EcoCyc PNPOXI-RXN; MetaCyc PNPOXI-RXN; Reactome R-HSA-965019.2; KEGG R00278
Comment: Published in: "Identification of a second pyridoxine (pyridoxamine) 50-phosphate oxidase in Arabidopsis thaliana." Sang Y., Goertzen L.R., Tzou Y.-M., Locy R.D., Singh N.K. Acta Physiol. Plant. 33:559-566(2011)

Enzymes curated in Swiss-Prot (359 proteins, 356 organisms):
- Arabidopsis thaliana (Mouse-ear cress): PPOX1, Pyridoxine/pyridoxamine 5'-phosphate oxidase 1, chloroplastic (Q9LTX3); PPOX2, Pyridoxine/pyridoxamine 5'-phosphate oxidase 2 (Q9ZPY1; experimental)
- Bombyx mori (Silk moth): PNPO, Pyridoxine/pyridoxamine 5'-phosphate oxidase (Q1PCB0; physiological direction left-to-right; experimental; PMID:19523068)
- Escherichia coli (strain K12): pdxH, Pyridoxine/pyridoxamine 5'-phosphate oxidase (P0AFI7; experimental; PMID:11786019, PMID:7860596, PMID:9693059)
- Homo sapiens (Human): PNPO, Pyridoxine-5'-phosphate oxidase (Q9NVS9; physiological direction left-to-right; experimental; PMID:12824491, PMID:15182361)
- Mycobacterium tuberculosis (strain ATCC 25618 / H37Rv): pdxH, Pyridoxine 5'-phosphate oxidase (P9WIJ1; experimental; PMID:22110704)
- Rattus norvegicus (Rat): Pnpo, Pyridoxine-5'-phosphate oxidase (O88794; physiological direction left-to-right; experimental; PMID:9601034)
- Acaryochloris marina (strain MBIC 11017): pdxH, Pyridoxine/pyridoxamine 5'-phosphate oxidase (B0C079; by sequence model)
- Acidiphilium cryptum (strain JF-5): pdxH, Pyridoxine/pyridoxamine 5'-phosphate oxidase (A5FWR6; by sequence model)
- Acidothermus cellulolyticus (strain ATCC 43068 / DSM 8971 / 11B): pdxH, Pyridoxine/pyridoxamine 5'-phosphate oxidase (A0LR32; by sequence model)
- Acidovorax sp. (strain JS42): pdxH, Pyridoxine/pyridoxamine 5'-phosphate oxidase (A1W7K9; by sequence model)
- Acinetobacter baumannii (strain AB0057): pdxH, Pyridoxine/pyridoxamine 5'-phosphate oxidase (B7ICC6; by sequence model)
- Acinetobacter baumannii (strain ACICU): pdxH, Pyridoxine/pyridoxamine 5'-phosphate oxidase (B2I1H7; by sequence model)
- Acinetobacter baumannii (strain ATCC 17978 / DSM 105126 / CIP 53.77 / LMG 1025 / NCDC KC755 / 5377): pdxH, Pyridoxine/pyridoxamine 5'-phosphate oxidase (A3M9W4; by sequence model)
- Acinetobacter baumannii (strain AYE): pdxH, Pyridoxine/pyridoxamine 5'-phosphate oxidase (B0V9C9; by sequence model)
- Acinetobacter baumannii (strain SDF): pdxH, Pyridoxine/pyridoxamine 5'-phosphate oxidase (B0VNC8; by sequence model)
- Acinetobacter baylyi (strain ATCC 33305 / BD413 / ADP1): pdxH, Pyridoxine/pyridoxamine 5'-phosphate oxidase (Q6F718; by sequence model)
- Actinobacillus pleuropneumoniae serotype 3 (strain JL03): pdxH, Pyridoxine/pyridoxamine 5'-phosphate oxidase (B0BU37; by sequence model)
- Actinobacillus pleuropneumoniae serotype 5b (strain L20): pdxH, Pyridoxine/pyridoxamine 5'-phosphate oxidase (A3N3U7; by sequence model)
- Actinobacillus pleuropneumoniae serotype 7 (strain AP76): pdxH, Pyridoxine/pyridoxamine 5'-phosphate oxidase (B3GZF5; by sequence model)
- Actinobacillus succinogenes (strain ATCC 55618 / DSM 22257 / CCUG 43843 / 130Z): pdxH, Pyridoxine/pyridoxamine 5'-phosphate oxidase (A6VKX9; by sequence model)
- Aeromonas hydrophila subsp. hydrophila (strain ATCC 7966 / DSM 30187 / BCRC 13018 / CCUG 14551 / JCM 1027 / KCTC 2358 / NCIMB 9240 / NCTC 8049): pdxH, Pyridoxine/pyridoxamine 5'-phosphate oxidase (A0KI46; by sequence model)
- Aeromonas salmonicida (strain A449): pdxH, Pyridoxine/pyridoxamine 5'-phosphate oxidase (A4SKR0; by sequence model)
- Agrobacterium fabrum (strain C58 / ATCC 33970) (Agrobacterium tumefaciens (strain C58)): pdxH, Pyridoxine/pyridoxamine 5'-phosphate oxidase (Q8UHC2; by sequence model)
- Albidiferax ferrireducens (strain ATCC BAA-621 / DSM 15236 / T118) (Rhodoferax ferrireducens): pdxH, Pyridoxine/pyridoxamine 5'-phosphate oxidase (Q21WR9; by sequence model)
- Alcanivorax borkumensis (strain ATCC 700651 / DSM 11573 / NCIMB 13689 / SK2): pdxH, Pyridoxine/pyridoxamine 5'-phosphate oxidase (Q0VSU8; by sequence model)
- Aliarcobacter butzleri (strain RM4018) (Arcobacter butzleri): pdxH, Pyridoxine/pyridoxamine 5'-phosphate oxidase (A8EV17; by sequence model)
- Aliivibrio fischeri (strain ATCC 700601 / ES114) (Vibrio fischeri): pdxH, Pyridoxine/pyridoxamine 5'-phosphate oxidase (Q5DYB5; by sequence model)
- Aliivibrio fischeri (strain MJ11) (Vibrio fischeri): pdxH, Pyridoxine/pyridoxamine 5'-phosphate oxidase (B5EVT2; by sequence model)
- Aliivibrio salmonicida (strain LFI1238) (Vibrio salmonicida (strain LFI1238)): pdxH, Pyridoxine/pyridoxamine 5'-phosphate oxidase (B6EQ13; by sequence model)
- Alkalilimnicola ehrlichii (strain ATCC BAA-1101 / DSM 17681 / MLHE-1): pdxH, Pyridoxine/pyridoxamine 5'-phosphate oxidase (Q0A757; by sequence model)
- Alteromonas mediterranea (strain DSM 17117 / CIP 110805 / LMG 28347 / Deep ecotype): pdxH, Pyridoxine/pyridoxamine 5'-phosphate oxidase (B4RVA4; by sequence model)
- Anaeromyxobacter dehalogenans (strain 2CP-C): pdxH, Pyridoxine/pyridoxamine 5'-phosphate oxidase (Q2IHV2; by sequence model)
- Anaplasma marginale (strain St. Maries): pdxH, Pyridoxine/pyridoxamine 5'-phosphate oxidase (Q5PBF2; by sequence model)
- Anaplasma phagocytophilum (strain HZ): pdxH, Pyridoxine/pyridoxamine 5'-phosphate oxidase (Q2GJ82; by sequence model)
- Azorhizobium caulinodans (strain ATCC 43989 / DSM 5975 / JCM 20966 / LMG 6465 / NBRC 14845 / NCIMB 13405 / ORS 571): pdxH, Pyridoxine/pyridoxamine 5'-phosphate oxidase (A8HRJ3; by sequence model)
- Azotobacter vinelandii (strain DJ / ATCC BAA-1303): pdxH, Pyridoxine/pyridoxamine 5'-phosphate oxidase (C1DEH4; by sequence model)
- Bacteroides fragilis (strain ATCC 25285 / DSM 2151 / CCUG 4856 / JCM 11019 / LMG 10263 / NCTC 9343 / Onslow / VPI 2553 / EN-2): pdxH, Pyridoxine/pyridoxamine 5'-phosphate oxidase (Q5LFJ5; by sequence model)
- Bacteroides fragilis (strain YCH46): pdxH, Pyridoxine/pyridoxamine 5'-phosphate oxidase (Q64WC2; by sequence model)
- Bacteroides thetaiotaomicron (strain ATCC 29148 / DSM 2079 / JCM 5827 / CCUG 10774 / NCTC 10582 / VPI-5482 / E50): pdxH, Pyridoxine/pyridoxamine 5'-phosphate oxidase (Q8A7E7; by sequence model)
- Bartonella bacilliformis (strain ATCC 35685 / KC583 / Herrer 020/F12,63): pdxH, Pyridoxine/pyridoxamine 5'-phosphate oxidase (A1URW0; by sequence model)
- Bartonella henselae (strain ATCC 49882 / DSM 28221 / CCUG 30454 / Houston 1) (Rochalimaea henselae): pdxH, Pyridoxine/pyridoxamine 5'-phosphate oxidase (Q6G4D7; by sequence model)
- Bartonella quintana (strain Toulouse) (Rochalimaea quintana): pdxH, Pyridoxine/pyridoxamine 5'-phosphate oxidase (Q6G0E0; by sequence model)
- Baumannia cicadellinicola subsp. Homalodisca coagulata: pdxH, Pyridoxine/pyridoxamine 5'-phosphate oxidase (Q1LU04; by sequence model)
- Bdellovibrio bacteriovorus (strain ATCC 15356 / DSM 50701 / NCIMB 9529 / HD100): pdxH, Pyridoxine/pyridoxamine 5'-phosphate oxidase (Q6MK45; by sequence model)
- Blochmanniella floridana: pdxH, Pyridoxine/pyridoxamine 5'-phosphate oxidase (Q7VR53; by sequence model)
- Blochmanniella pennsylvanica (strain BPEN): pdxH, Pyridoxine/pyridoxamine 5'-phosphate oxidase (Q492T8; by sequence model)
- Bordetella avium (strain 197N): pdxH, Pyridoxine/pyridoxamine 5'-phosphate oxidase (Q2KVR0; by sequence model)
- Bordetella bronchiseptica (strain ATCC BAA-588 / NCTC 13252 / RB50) (Alcaligenes bronchisepticus): pdxH, Pyridoxine/pyridoxamine 5'-phosphate oxidase (Q7WG77; by sequence model)
- Bordetella parapertussis (strain 12822 / ATCC BAA-587 / NCTC 13253): pdxH, Pyridoxine/pyridoxamine 5'-phosphate oxidase (Q7W4Q1; by sequence model)
- Bordetella pertussis (strain Tohama I / ATCC BAA-589 / NCTC 13251): pdxH, Pyridoxine/pyridoxamine 5'-phosphate oxidase (Q7VU72; by sequence model)
- Bordetella petrii (strain ATCC BAA-461 / DSM 12804 / CCUG 43448 / CIP 107267 / Se-1111R): pdxH, Pyridoxine/pyridoxamine 5'-phosphate oxidase (A9I847; by sequence model)
- Bos taurus (Bovine): PNPO, Pyridoxine-5'-phosphate oxidase (Q5E9K3; physiological direction left-to-right; by similarity)
- Bradyrhizobium diazoefficiens (strain JCM 10833 / BCRC 13528 / IAM 13628 / NBRC 14792 / USDA 110): pdxH, Pyridoxine/pyridoxamine 5'-phosphate oxidase (Q89RY8; by sequence model)
- Bradyrhizobium sp. (strain BTAi1 / ATCC BAA-1182): pdxH, Pyridoxine/pyridoxamine 5'-phosphate oxidase (A5EEN4; by sequence model)
- Bradyrhizobium sp. (strain ORS 278): pdxH, Pyridoxine/pyridoxamine 5'-phosphate oxidase (A4YQ21; by sequence model)
- Brucella abortus (strain 2308): pdxH, Pyridoxine/pyridoxamine 5'-phosphate oxidase (Q2YMD1; by sequence model)
- Brucella abortus (strain S19): pdxH, Pyridoxine/pyridoxamine 5'-phosphate oxidase (B2S9Q7; by sequence model)
- Brucella abortus biovar 1 (strain 9-941): pdxH, Pyridoxine/pyridoxamine 5'-phosphate oxidase (Q57EU9; by sequence model)
- Brucella anthropi (strain ATCC 49188 / DSM 6882 / CCUG 24695 / JCM 21032 / LMG 3331 / NBRC 15819 / NCTC 12168 / Alc 37) (Ochrobactrum anthropi): pdxH, Pyridoxine/pyridoxamine 5'-phosphate oxidase (A6WWA8; by sequence model)
- Brucella canis (strain ATCC 23365 / NCTC 10854 / RM-666): pdxH, Pyridoxine/pyridoxamine 5'-phosphate oxidase (A9M8J1; by sequence model)
- Brucella melitensis biotype 1 (strain ATCC 23456 / CCUG 17765 / NCTC 10094 / 16M): pdxH, Pyridoxine/pyridoxamine 5'-phosphate oxidase (Q8YFK3; by sequence model)
- Brucella melitensis biotype 2 (strain ATCC 23457): pdxH, Pyridoxine/pyridoxamine 5'-phosphate oxidase (C0RHC3; by sequence model)
- Brucella ovis (strain ATCC 25840 / 63/290 / NCTC 10512): pdxH, Pyridoxine/pyridoxamine 5'-phosphate oxidase (A5VNZ1; by sequence model)
- Brucella suis (strain ATCC 23445 / NCTC 10510): pdxH, Pyridoxine/pyridoxamine 5'-phosphate oxidase (B0CKA2; by sequence model)
- Brucella suis biovar 1 (strain 1330): pdxH, Pyridoxine/pyridoxamine 5'-phosphate oxidase (Q8G2A9; by sequence model)
- Burkholderia ambifaria (strain ATCC BAA-244 / DSM 16087 / CCUG 44356 / LMG 19182 / AMMD) (Burkholderia cepacia (strain AMMD)): pdxH, Pyridoxine/pyridoxamine 5'-phosphate oxidase (Q0BCF1; by sequence model)
- Burkholderia ambifaria (strain MC40-6): pdxH, Pyridoxine/pyridoxamine 5'-phosphate oxidase (B1YVG1; by sequence model)
- Burkholderia cenocepacia (strain ATCC BAA-245 / DSM 16553 / LMG 16656 / NCTC 13227 / J2315 / CF5610) (Burkholderia cepacia (strain J2315)): pdxH, Pyridoxine/pyridoxamine 5'-phosphate oxidase (B4E9I1; by sequence model)
- Burkholderia cenocepacia (strain HI2424): pdxH, Pyridoxine/pyridoxamine 5'-phosphate oxidase (A0K9Z1; by sequence model)
- Burkholderia lata (strain ATCC 17760 / DSM 23089 / LMG 22485 / NCIMB 9086 / R18194 / 383): pdxH, Pyridoxine/pyridoxamine 5'-phosphate oxidase (Q39DH2; by sequence model)
- Burkholderia mallei (strain ATCC 23344): pdxH, Pyridoxine/pyridoxamine 5'-phosphate oxidase (Q62M91; by sequence model)
- Burkholderia mallei (strain NCTC 10229): pdxH, Pyridoxine/pyridoxamine 5'-phosphate oxidase (A2S933; by sequence model)
- Burkholderia mallei (strain NCTC 10247): pdxH, Pyridoxine/pyridoxamine 5'-phosphate oxidase (A3MHF0; by sequence model)
- Burkholderia mallei (strain SAVP1): pdxH, Pyridoxine/pyridoxamine 5'-phosphate oxidase (A1V1A2; by sequence model)
- Burkholderia multivorans (strain ATCC 17616 / 249): pdxH, Pyridoxine/pyridoxamine 5'-phosphate oxidase (A9AGI1; by sequence model)
- Burkholderia orbicola (strain AU 1054): pdxH, Pyridoxine/pyridoxamine 5'-phosphate oxidase (Q1BU45; by sequence model)
- Burkholderia orbicola (strain MC0-3): pdxH, Pyridoxine/pyridoxamine 5'-phosphate oxidase (B1JXH8; by sequence model)
- Burkholderia pseudomallei (strain 1106a): pdxH, Pyridoxine/pyridoxamine 5'-phosphate oxidase (A3NS64; by sequence model)
- Burkholderia pseudomallei (strain 1710b): pdxH, Pyridoxine/pyridoxamine 5'-phosphate oxidase (Q3JVD0; by sequence model)
- Burkholderia pseudomallei (strain 668): pdxH, Pyridoxine/pyridoxamine 5'-phosphate oxidase (A3N6I1; by sequence model)
- Burkholderia pseudomallei (strain K96243): pdxH, Pyridoxine/pyridoxamine 5'-phosphate oxidase (Q63WN7; by sequence model)
- Burkholderia thailandensis (strain ATCC 700388 / DSM 13276 / CCUG 48851 / CIP 106301 / E264): pdxH, Pyridoxine/pyridoxamine 5'-phosphate oxidase (Q2T0M6; by sequence model)
- Burkholderia vietnamiensis (strain G4 / LMG 22486) (Burkholderia cepacia (strain R1808)): pdxH, Pyridoxine/pyridoxamine 5'-phosphate oxidase (A4JHA1; by sequence model)
- Caenorhabditis elegans: F57B9.1, Putative pyridoxamine 5'-phosphate oxidase (Q20939)
- Caulobacter vibrioides (strain ATCC 19089 / CIP 103742 / CB 15) (Caulobacter crescentus): pdxH, Pyridoxine/pyridoxamine 5'-phosphate oxidase (Q9A9Q6; by sequence model)
- Caulobacter vibrioides (strain NA1000 / CB15N) (Caulobacter crescentus): pdxH, Pyridoxine/pyridoxamine 5'-phosphate oxidase (B8H292; by sequence model)
- Cereibacter sphaeroides (strain ATCC 17023 / DSM 158 / JCM 6121 / CCUG 31486 / LMG 2827 / NBRC 12203 / NCIMB 8253 / ATH 2.4.1.) (Rhodobacter sphaeroides): pdxH, Pyridoxine/pyridoxamine 5'-phosphate oxidase (Q3J3Y3; by sequence model)
- Cereibacter sphaeroides (strain ATCC 17029 / ATH 2.4.9) (Rhodobacter sphaeroides): pdxH, Pyridoxine/pyridoxamine 5'-phosphate oxidase (A3PIG5; by sequence model)
- Chelativorans sp. (strain BNC1): pdxH, Pyridoxine/pyridoxamine 5'-phosphate oxidase (Q11KF1; by sequence model)
- Christiangramia forsetii (strain DSM 17595 / CGMCC 1.15422 / KT0803) (Gramella forsetii): pdxH, Pyridoxine/pyridoxamine 5'-phosphate oxidase (A0M2G0; by sequence model)
- Chromobacterium violaceum (strain ATCC 12472 / DSM 30191 / JCM 1249 / CCUG 213 / NBRC 12614 / NCIMB 9131 / NCTC 9757 / MK): pdxH, Pyridoxine/pyridoxamine 5'-phosphate oxidase (Q7P203; by sequence model)
- Chromohalobacter israelensis (strain ATCC BAA-138 / DSM 3043 / CIP 106854 / NCIMB 13768 / 1H11) (Chromohalobacter salexigens): pdxH, Pyridoxine/pyridoxamine 5'-phosphate oxidase (Q1QWA6; by sequence model)
- Citrobacter koseri (strain ATCC BAA-895 / CDC 4225-83 / SGSC4696): pdxH, Pyridoxine/pyridoxamine 5'-phosphate oxidase (A8AH19; by sequence model)
- Colwellia psychrerythraea (strain 34H / ATCC BAA-681) (Vibrio psychroerythus): pdxH, Pyridoxine/pyridoxamine 5'-phosphate oxidase (Q487G8; by sequence model)
- Coxiella burnetii (strain RSA 493 / Nine Mile phase I): pdxH, Pyridoxine/pyridoxamine 5'-phosphate oxidase (Q83D18; by sequence model)
- Crocosphaera subtropica (strain ATCC 51142 / BH68) (Cyanothece sp. (strain ATCC 51142)): pdxH, Pyridoxine/pyridoxamine 5'-phosphate oxidase (B1WR90; by sequence model)
- Cronobacter sakazakii (strain ATCC BAA-894) (Enterobacter sakazakii): pdxH, Pyridoxine/pyridoxamine 5'-phosphate oxidase (A7MMK2; by sequence model)
- Cupriavidus metallidurans (strain ATCC 43123 / DSM 2839 / NBRC 102507 / CH34) (Ralstonia metallidurans): pdxH, Pyridoxine/pyridoxamine 5'-phosphate oxidase (Q1LK07; by sequence model)
- Cupriavidus necator (strain ATCC 17699 / DSM 428 / KCTC 22496 / NCIMB 10442 / H16 / Stanier 337) (Ralstonia eutropha): pdxH, Pyridoxine/pyridoxamine 5'-phosphate oxidase (Q0K7Z0; by sequence model)
- Cupriavidus pinatubonensis (strain JMP 134 / LMG 1197) (Cupriavidus necator (strain JMP 134)): pdxH, Pyridoxine/pyridoxamine 5'-phosphate oxidase (Q474I9; by sequence model)
- Cupriavidus taiwanensis (strain DSM 17343 / BCRC 17206 / CCUG 44338 / CIP 107171 / LMG 19424 / R1) (Ralstonia taiwanensis (strain LMG 19424)): pdxH, Pyridoxine/pyridoxamine 5'-phosphate oxidase (B3R5Q8; by sequence model)
- Cyanothece sp. (strain PCC 7425 / ATCC 29141): pdxH, Pyridoxine/pyridoxamine 5'-phosphate oxidase (B8HMK7; by sequence model)
- Cytophaga hutchinsonii (strain ATCC 33406 / DSM 1761 / CIP 103989 / NBRC 15051 / NCIMB 9469 / D465): pdxH, Pyridoxine/pyridoxamine 5'-phosphate oxidase (Q11U72; by sequence model)
- Deinococcus deserti (strain DSM 17065 / CIP 109153 / LMG 22923 / VCD115): pdxH, Pyridoxine/pyridoxamine 5'-phosphate oxidase (C1D0Z0; by sequence model)
- Deinococcus geothermalis (strain DSM 11300 / CIP 105573 / AG-3a): pdxH, Pyridoxine/pyridoxamine 5'-phosphate oxidase (Q1J188; by sequence model)
- Deinococcus radiodurans (strain ATCC 13939 / DSM 20539 / JCM 16871 / CCUG 27074 / LMG 4051 / NBRC 15346 / NCIMB 9279 / VKM B-1422 / R1): pdxH, Pyridoxine/pyridoxamine 5'-phosphate oxidase (Q9RX20; by sequence model)
- Dichelobacter nodosus (strain VCS1703A): pdxH, Pyridoxine/pyridoxamine 5'-phosphate oxidase (A5EXX0; by sequence model)
- Dictyostelium discoideum (Social amoeba): pnpo, Pyridoxine-5'-phosphate oxidase (Q54YS6; physiological direction left-to-right; by similarity)
- Ectopseudomonas mendocina (strain ymp) (Pseudomonas mendocina): pdxH, Pyridoxine/pyridoxamine 5'-phosphate oxidase (A4XS85; by sequence model)
- Edwardsiella ictaluri (strain 93-146): pdxH, Pyridoxine/pyridoxamine 5'-phosphate oxidase (C5BE32; by sequence model)
- Ehrlichia canis (strain Jake): pdxH, Pyridoxine/pyridoxamine 5'-phosphate oxidase (Q3YSS1; by sequence model)
- Ehrlichia chaffeensis (strain ATCC CRL-10679 / Arkansas): pdxH, Pyridoxine/pyridoxamine 5'-phosphate oxidase (Q2GFR2; by sequence model)
- Ehrlichia ruminantium (strain Gardel): pdxH, Pyridoxine/pyridoxamine 5'-phosphate oxidase (Q5FH81; by sequence model)
- Ehrlichia ruminantium (strain Welgevonden): pdxH, Pyridoxine/pyridoxamine 5'-phosphate oxidase (Q5HBZ2; by sequence model)
- Enterobacter sp. (strain 638): pdxH, Pyridoxine/pyridoxamine 5'-phosphate oxidase (A4W9V9; by sequence model)
- Erwinia tasmaniensis (strain DSM 17950 / CFBP 7177 / CIP 109463 / NCPPB 4357 / Et1/99): pdxH, Pyridoxine/pyridoxamine 5'-phosphate oxidase (B2VEN4; by sequence model)
- Erythrobacter litoralis (strain HTCC2594): pdxH, Pyridoxine/pyridoxamine 5'-phosphate oxidase (Q2N6B2; by sequence model)
- Escherichia coli (strain 55989 / EAEC): pdxH, Pyridoxine/pyridoxamine 5'-phosphate oxidase (B7L5J1; by sequence model)
- Escherichia coli (strain ATCC 8739 / DSM 1576 / NBRC 3972 / NCIMB 8545 / WDCM 00012 / Crooks): pdxH, Pyridoxine/pyridoxamine 5'-phosphate oxidase (B1IQB6; by sequence model)
- Escherichia coli (strain K12 / DH10B): pdxH, Pyridoxine/pyridoxamine 5'-phosphate oxidase (B1XFV0; by sequence model)
- Escherichia coli (strain K12 / MC4100 / BW2952): pdxH, Pyridoxine/pyridoxamine 5'-phosphate oxidase (C4ZYA1; by sequence model)
- Escherichia coli (strain SE11): pdxH, Pyridoxine/pyridoxamine 5'-phosphate oxidase (B6IB77; by sequence model)
- Escherichia coli (strain SMS-3-5 / SECEC): pdxH, Pyridoxine/pyridoxamine 5'-phosphate oxidase (B1LEP8; by sequence model)
- Escherichia coli (strain UTI89 / UPEC): pdxH, Pyridoxine/pyridoxamine 5'-phosphate oxidase (Q1RBF7; by sequence model)
- Escherichia coli O127:H6 (strain E2348/69 / EPEC): pdxH, Pyridoxine/pyridoxamine 5'-phosphate oxidase (B7URX9; by sequence model)
- Escherichia coli O139:H28 (strain E24377A / ETEC): pdxH, Pyridoxine/pyridoxamine 5'-phosphate oxidase (A7ZMA0; by sequence model)
- Escherichia coli O157:H7: pdxH, Pyridoxine/pyridoxamine 5'-phosphate oxidase (Q8X647; by sequence model)
- Escherichia coli O157:H7 (strain EC4115 / EHEC): pdxH, Pyridoxine/pyridoxamine 5'-phosphate oxidase (B5Z472; by sequence model)
- Escherichia coli O17:K52:H18 (strain UMN026 / ExPEC): pdxH, Pyridoxine/pyridoxamine 5'-phosphate oxidase (B7NB92; by sequence model)
- Escherichia coli O1:K1 / APEC: pdxH, Pyridoxine/pyridoxamine 5'-phosphate oxidase (A1ABI3; by sequence model)
- Escherichia coli O45:K1 (strain S88 / ExPEC): pdxH, Pyridoxine/pyridoxamine 5'-phosphate oxidase (B7M9Z2; by sequence model)
- Escherichia coli O6:H1 (strain CFT073 / ATCC 700928 / UPEC): pdxH, Pyridoxine/pyridoxamine 5'-phosphate oxidase (Q8FH87; by sequence model)
- Escherichia coli O6:K15:H31 (strain 536 / UPEC): pdxH, Pyridoxine/pyridoxamine 5'-phosphate oxidase (Q0THJ0; by sequence model)
- Escherichia coli O7:K1 (strain IAI39 / ExPEC): pdxH, Pyridoxine/pyridoxamine 5'-phosphate oxidase (B7NTZ4; by sequence model)
- Escherichia coli O8 (strain IAI1): pdxH, Pyridoxine/pyridoxamine 5'-phosphate oxidase (B7M0J5; by sequence model)
- Escherichia coli O81 (strain ED1a): pdxH, Pyridoxine/pyridoxamine 5'-phosphate oxidase (B7MVB6; by sequence model)
- Escherichia coli O9:H4 (strain HS): pdxH, Pyridoxine/pyridoxamine 5'-phosphate oxidase (A8A0I1; by sequence model)
- Escherichia fergusonii (strain ATCC 35469 / DSM 13698 / CCUG 18766 / IAM 14443 / JCM 21226 / LMG 7866 / NBRC 102419 / NCTC 12128 / CDC 0568-73): pdxH, Pyridoxine/pyridoxamine 5'-phosphate oxidase (B7LQN2; by sequence model)
- Flavobacterium johnsoniae (strain ATCC 17061 / DSM 2064 / JCM 8514 / BCRC 14874 / CCUG 350202 / NBRC 14942 / NCIMB 11054 / UW101) (Cytophaga johnsonae): pdxH, Pyridoxine/pyridoxamine 5'-phosphate oxidase (A5FB76; by sequence model)
- Flavobacterium psychrophilum (strain ATCC 49511 / DSM 21280 / CIP 103535 / JIP02/86): pdxH, Pyridoxine/pyridoxamine 5'-phosphate oxidase (A6H098; by sequence model)
- Frankia alni (strain DSM 45986 / CECT 9034 / ACN14a): pdxH, Pyridoxine/pyridoxamine 5'-phosphate oxidase (Q0RUF3; by sequence model)
- Frankia casuarinae (strain DSM 45818 / CECT 9043 / HFP020203 / CcI3): pdxH, Pyridoxine/pyridoxamine 5'-phosphate oxidase (Q2JGW9; by sequence model)
- Gillisella ampelina (strain ATCC BAA-846 / DSM 112012 / S4) (Agrobacterium vitis): pdxH, Pyridoxine/pyridoxamine 5'-phosphate oxidase (B9JSN3; by sequence model)
- Gloeothece citriformis (strain PCC 7424) (Cyanothece sp. (strain PCC 7424)): pdxH, Pyridoxine/pyridoxamine 5'-phosphate oxidase (B7K9I2; by sequence model)
- Gluconobacter oxydans (strain 621H) (Gluconobacter suboxydans): pdxH, Pyridoxine/pyridoxamine 5'-phosphate oxidase (Q5FPH2; by sequence model)
- Granulibacter bethesdensis (strain ATCC BAA-1260 / CGDNIH1): pdxH, Pyridoxine/pyridoxamine 5'-phosphate oxidase (Q0BVM8; by sequence model)
- Haemophilus ducreyi (strain 35000HP / ATCC 700724): pdxH, Pyridoxine/pyridoxamine 5'-phosphate oxidase (Q7VP83; by sequence model)
- Haemophilus influenzae (strain 86-028NP): pdxH, Pyridoxine/pyridoxamine 5'-phosphate oxidase (Q4QM38; by sequence model)
- Haemophilus influenzae (strain ATCC 51907 / DSM 11121 / KW20 / Rd): pdxH, Pyridoxine/pyridoxamine 5'-phosphate oxidase (P44909; by sequence model)
- Hahella chejuensis (strain KCTC 2396): pdxH, Pyridoxine/pyridoxamine 5'-phosphate oxidase (Q2SDP4; by sequence model)
- Halorhodospira halophila (strain DSM 244 / SL1) (Ectothiorhodospira halophila (strain DSM 244 / SL1)): pdxH, Pyridoxine/pyridoxamine 5'-phosphate oxidase (A1WXY4; by sequence model)
- Herminiimonas arsenicoxydans: pdxH, Pyridoxine/pyridoxamine 5'-phosphate oxidase (A4G883; by sequence model)
- Hydrogenovibrio crunogenus (strain DSM 25203 / XCL-2) (Thiomicrospira crunogena): pdxH2, Pyridoxine/pyridoxamine 5'-phosphate oxidase 2 (Q31E41; by sequence model); pdxH1, Pyridoxine/pyridoxamine 5'-phosphate oxidase 1 (Q31IR4; by sequence model)
- Hyphomonas neptunium (strain ATCC 15444): pdxH, Pyridoxine/pyridoxamine 5'-phosphate oxidase (Q0C3Z2; by sequence model)
- Idiomarina loihiensis (strain ATCC BAA-735 / DSM 15497 / L2-TR): pdxH, Pyridoxine/pyridoxamine 5'-phosphate oxidase (Q5QTW7; by sequence model)
- Jannaschia sp. (strain CCS1): pdxH, Pyridoxine/pyridoxamine 5'-phosphate oxidase (Q28PH0; by sequence model)
- Janthinobacterium sp. (strain Marseille) (Minibacterium massiliensis): pdxH, Pyridoxine/pyridoxamine 5'-phosphate oxidase (A6T1X9; by sequence model)
- Kineococcus radiotolerans (strain ATCC BAA-149 / DSM 14245 / SRS30216): pdxH, Pyridoxine/pyridoxamine 5'-phosphate oxidase (A6WE21; by sequence model)
- Klebsiella pneumoniae subsp. pneumoniae (strain ATCC 700721 / MGH 78578): pdxH, Pyridoxine/pyridoxamine 5'-phosphate oxidase (A6T9Y6; by sequence model)
- Legionella pneumophila (strain Corby): pdxH, Pyridoxine/pyridoxamine 5'-phosphate oxidase (A5IH19; by sequence model)
- Legionella pneumophila (strain Lens): pdxH, Pyridoxine/pyridoxamine 5'-phosphate oxidase (Q5WZ02; by sequence model)
- Legionella pneumophila (strain Paris): pdxH, Pyridoxine/pyridoxamine 5'-phosphate oxidase (Q5X7K4; by sequence model)
- Legionella pneumophila subsp. pneumophila (strain Philadelphia 1 / ATCC 33152 / DSM 7513): pdxH, Pyridoxine/pyridoxamine 5'-phosphate oxidase (Q5ZY37; by sequence model)
- Leptospira biflexa serovar Patoc (strain Patoc 1 / ATCC 23582 / Paris): pdxH, Pyridoxine/pyridoxamine 5'-phosphate oxidase (B0SPV0; by sequence model)
- Leptospira biflexa serovar Patoc (strain Patoc 1 / Ames): pdxH, Pyridoxine/pyridoxamine 5'-phosphate oxidase (B0SGE9; by sequence model)
- Leptospira borgpetersenii serovar Hardjo-bovis (strain JB197): pdxH, Pyridoxine/pyridoxamine 5'-phosphate oxidase (Q04R37; by sequence model)
- Leptospira borgpetersenii serovar Hardjo-bovis (strain L550): pdxH, Pyridoxine/pyridoxamine 5'-phosphate oxidase (Q04ZE7; by sequence model)
- Leptospira interrogans serogroup Icterohaemorrhagiae serovar Lai (strain 56601): pdxH, Pyridoxine/pyridoxamine 5'-phosphate oxidase (Q8F6Y3; by sequence model)
- Leptospira interrogans serogroup Icterohaemorrhagiae serovar copenhageni (strain Fiocruz L1-130): pdxH, Pyridoxine/pyridoxamine 5'-phosphate oxidase (Q72PF1; by sequence model)
- Leptothrix cholodnii (strain ATCC 51168 / LMG 8142 / SP-6) (Leptothrix discophora (strain SP-6)): pdxH, Pyridoxine/pyridoxamine 5'-phosphate oxidase (B1XYE2; by sequence model)
- Mannheimia succiniciproducens (strain KCTC 0769BP / MBEL55E): pdxH, Pyridoxine/pyridoxamine 5'-phosphate oxidase (Q65QT9; by sequence model)
- Maricaulis maris (strain MCS10) (Caulobacter maris): pdxH, Pyridoxine/pyridoxamine 5'-phosphate oxidase (Q0ARD7; by sequence model)
- Marinobacter nauticus (strain ATCC 700491 / DSM 11845 / VT8) (Marinobacter aquaeolei): pdxH, Pyridoxine/pyridoxamine 5'-phosphate oxidase (A1TWZ3; by sequence model)
- Mesorhizobium japonicum (strain LMG 29417 / CECT 9101 / MAFF 303099) (Mesorhizobium loti (strain MAFF 303099)): pdxH, Pyridoxine/pyridoxamine 5'-phosphate oxidase (Q986A0; by sequence model)
